Protein: WDCP (WD repeat and coiled coil containing)
Species: Homo sapiens
Database: PhosphoSitePlus regulatory sites
UniProt: Q9H6R7

Modified sites with a known effect (2):
- S686 phosphorylation: RSDVFRDsFSHSPGA | function: molecular association, regulation | protein binding: KIF2A (disrupted); MRE11A (induced) | note: mitotic spindle dynamics | PMID 30297404
- S695 phosphorylation: SHSPGAVsSLKVFTG | function: molecular association, regulation | protein binding: KIF2A (disrupted); MRE11A (induced) | note: mitotic spindle dynamics | PMID 30297404
